Methane metabolism in Saccharomyces cerevisiae S288C
Subsystem of Smallbone2013 - Yeast metabolic model with linlog rate law (BioModels BIOMD0000000471), a genome-scale metabolic model of Saccharomyces cerevisiae S288C. It holds 8 reactions.
The model assigns no subsystems; reactions are grouped by the KEGG pathway of their KEGG reaction, so a group may be only a fragment of its pathway.

- (S)-malate + NAD ⇌ NADH + oxaloacetate in the cell. malate dehydrogenase, no gene assigned. KEGG R00342.
- ATP + D-fructose 6-phosphate ⇌ ADP + D-fructose 1,6-bisphosphate in the cell. phosphofructokinase, no gene assigned. KEGG R00756.
- 3-phosphoglycerate + NAD ⇌ 3-phospho-hydroxypyruvate + NADH in the cell. phosphoglycerate dehydrogenase, no gene assigned. KEGG R01513.
- 3-phospho-hydroxypyruvate + L-glutamate ⇌ 2-oxoglutarate + 3-phospho-serine in the cell. phosphoserine transaminase, no gene assigned. KEGG R04173.
- 3-phospho-serine ⇌ L-serine + phosphate in the cell. phosphoserine phosphatase (L-serine), no gene assigned. KEGG R00582.
- L-serine + THF ⇌ 5,10-methylenetetrahydrofolate + L-glycine in the cell. glycine hydroxymethyltransferase, no gene assigned. KEGG R00945.
- 3-phosphoglycerate ⇌ 2-phospho-D-glyceric acid in the cell. phosphoglycerate mutase, no gene assigned. KEGG R01518.
- 2-phospho-D-glyceric acid ⇌ phosphoenolpyruvate in the cell. enolase, no gene assigned. KEGG R00658.